A glycan

## Properties
  Mass: 2076.9 (Cer)
  Composition: (Gal)5 (Glc)1 (GlcNAc)4 (Neu5Ac)1 (Cer)1

This glycan is (Gal)5 (Glc)1 (GlcNAc)4 (Neu5Ac)1 (Cer)1.
KEGG glycan G03848

## Cross-references
  CCSD
  GlyTouCan: G25285RC
  JCGGDB: JCGG-STR000639
